MNXR178961: TRANS-RXNAVI-26732.ce.brachyexp.6-KESTOSE_6-KESTOSE

Reaction: H(+) [side 1] + ADP [side 1] + 6-kestotriose [side 1] + phosphate [side 1] = ATP [side 1] + 6-kestotriose [side 2] + H2O [side 1]
Mass and charge balanced. Transport between compartments.

The same reaction in each source database:
- ModelSEED rxn29741 (TRANS-RXNAVI-26732.ce.brachyexp.6-KESTOSE_6-KESTOSE): H2O [inside] + ATP [inside] + Levan n [outside] = ADP [inside] + Phosphate [inside] + H+ [inside] + Levan n [inside]
